Loratadine H1-Antihistamine Immune Response Action Pathway (SMP0175122)

Organism: Homo sapiens
Category: Metabolite Pathway / Drug Action

Proteins
Nuclear factor NF-kappa-B p105 subunit (NFKB1, P19838); Inositol 1,4,5-trisphosphate receptor type 1 (ITPR1, Q14643); Protein kinase C alpha type (PRKCA, P17252); Voltage-dependent P/Q-type calcium channel subunit alpha-1A (CACNA1A, O00555); Voltage-dependent L-type calcium channel subunit beta-1 (CACNB1, Q02641); Voltage-dependent calcium channel subunit alpha-2/delta-2 (CACNA2D2, Q9NY47); Histamine H1 receptor (HRH1, P35367); Phospholipase

Genes in the diagram
PRKCB, GNAQ, PLCB1

Compounds and other labels in the diagram
Antigen; Calcium; Clemastine; diacylglycerol; Doxylamine; Histamine; Inhibition; Inositol 1,4,5-trisphosphate; Phosphatidylinositol 4,5-bisphosphate; Protein

Description
Loratadine is a first-generation ethanolamine H1-antihistamine. H1-antihistamines interfere with the agonist action of histamine at the H1 receptor and are administered to attenuate inflammatory process in order to treat conditions such as allergic rhinitis, allergic conjunctivitis, and urticaria. Reducing the activity of the NF-κB immune response transcription factor through the phospholipase C and the phosphatidylinositol (PIP2) signalling pathways also decreases antigen presentation and the expression of pro-inflammatory cytokines, cell adhesion molecules, and chemotactic factors. Furthermore, lowering calcium ion concentration leads to increased mast cell stability which reduces further histamine release. First-generation antihistamines readily cross the blood-brain barrier and cause sedation and other adverse central nervous system (CNS) effects (e.g. nervousness and insomnia). Second-generation antihistamines are more selective for H1-receptors of the peripheral nervous system (PNS) and do not cross the blood-brain barrier. Consequently, these newer drugs elicit fewer adverse drug reactions.

References
PMID 22035879, PMID 7913608, PMID 2174351, PMID 31869110, PMID 29126136, PMID 11118617, PMID 10760467, PMID 9628581, PMID 7945203, PMID 7852357, PMID 7500840, PMID 11176968, PMID 10049321, PMID 8898206, PMID 1385409, PMID 1309651, PMID 7916667, PMID 9880589, PMID 10766861, PMID 10762351